proteasome-associated ATPase
KEGG ortholog K13527
Symbol: mpa

[Pathways]
  Proteasome (map03050)

[Functional classification]
  KEGG Orthology (KO) > Brite Hierarchies > Protein families: genetic information processing > Proteasome
  Proteasome > Prokaryotic proteasome > Bacterial regulatory particles

[Genes in model organisms]
  Mycobacterium tuberculosis H37Rv: mpa

[Cross-references]
  COG: COG0464

[References]
  Pearce MJ et al. Identification of substrates of the Mycobacterium tuberculosis proteasome. EMBO J 25:5423-32 (2006) doi:10.1038/sj.emboj.7601405
